Reaction: L-Glutamine + L-Glutamyl-tRNA(Gln) + Adenosine 5-O-(3-thiotriphosphate) <-> ADP + L-Glutamate + L-Glutaminyl-tRNA(Gln) + Thiophosphate (SABIO-RK)

Streptococcus pyogenes: glutaminyl-tRNA synthase (glutamine-hydrolysing) (EC 6.3.5.7). Source: Mechanistic studies of reaction coupling in Glu-tRNAGln amidotransferase (PMID 11371208).
  - L-Glutamine + L-Glutamyl-tRNA(Gln) + Adenosine 5-O-(3-thiotriphosphate) => L-Glutaminyl-tRNA(Gln) + Thiophosphate + ADP + L-Glutamate; concentration(Enzyme) 8.3e-09 M, rate const. 0.92 ± 0.02 s^-1, concentration(L-Glutamine) 0.0001 M, concentration(L-Glutamyl-tRNA(Gln)) 1e-05 M, concentration(ATP-gamma-S) 0.001 M
  - L-Glutamyl-tRNA(Gln) + Adenosine 5-O-(3-thiotriphosphate) + L-Glutamine => L-Glutamate + L-Glutaminyl-tRNA(Gln) + Thiophosphate + ADP; concentration(L-Glutamyl-tRNA(Gln)) 1e-05 M, concentration(ATP-gamma-S) 0.001 M, concentration(L-Glutamine) 0.0001 M, rate const. 0.013 ± 0.03 s^-1, concentration(Enzyme) 8.3e-09 M